# Phosphoenolpyruvate carboxylase 3 (PPC3, UniProt Q84VW9)

Organism: Arabidopsis thaliana
EC: 4.1.1.31

## Function
Through the carboxylation of phosphoenolpyruvate (PEP) it forms oxaloacetate, a four-carbon dicarboxylic acid source for the tricarboxylic acid cycle.

## Reactions catalysed
Phosphoenolpyruvic acid + Hydrogen carbonate => Phosphate + Oxalacetic acid